MNXR136482: rbs_319

Reaction: D-glucose + glycogen(n-1) = glycogen(n) + H2O
Not balanced or not checked.

The same reaction in each source database:
- ModelSEED rxn11105 (rbs_319): H2O + glycogen(n) = D-Glucose + glycogen(n-1)
